REP15
Organism: Homo sapiens
Identifier: Q6BDI9
Protein name: Rab15 effector protein

Regulation collected from pathway and interaction resources:
- Binding partners, no direction known: EVI5 [HINT, HuRI, IntAct; PMID 33961781, 32296183]

Intercellular roles and location: intracellular